Target: WSB1
Organism: Homo sapiens
Identifier: Q9Y6I7
Protein name: WD repeat and SOCS box-containing protein 1

Regulation collected from pathway and interaction resources:
1. Signalling regulators without a cited paper, each acts on WSB1: TGFBR1 [PhosphoPoint]
2. AR (Androgen receptor) regulates transcription of WSB1 [HTRIdb; PMID 20610535]
3. FOXP3 (Forkhead box protein P3) regulates transcription of WSB1 [HTRIdb; PMID 20554955]
4. Binding partners, no direction known: CUL5 [HINT, InnateDB; PMID 15601820, 33961781]; DIO2 [HINT, Lit-BM-17; PMID 15965468, 17452445, 25074266]; ELOC [HINT, InnateDB, Lit-BM-17; PMID 15601820, 19159283, 18187417]; RNF7 [HINT, InnateDB; PMID 15601820, 33961781]

Intercellular roles and location: intracellular